Organism: Homo sapiens

## Subunits
Integrin alpha-10 (ITGA10, UniProt O75578). Integrin alpha-10/beta-1 is a receptor for collagen.
Integrin beta-1 (ITGB1, UniProt P05556)

Enzyme or complex: ITGA10-ITGB1 complex